Pathway: CTP biosynthesis via de novo pathway
Organism: Vibrio parahaemolyticus serotype O3:K6 (strain RIMD 2210633)

Class: Pyrimidine metabolism

Sub-pathway: UDP from UMP (UMPK route)
Step 1 of 1: Uridylate kinase, gene pyrH (VP2316), UniProt Q87ME0, EC 2.7.4.22
  UMP + ATP = UDP + ADP [RHEA:24400]
  Regulation: Allosterically activated by GTP. Inhibited by UTP.
  Location: Cytoplasm
  Evidence for the pathway: by sequence model

Sub-pathway: CTP from UDP
Step 2 of 2: CTP synthase, gene pyrG (VP2562), UniProt Q87LP9, EC 6.3.4.2
  UTP + L-glutamine + ATP + H2O = CTP + L-glutamate + ADP + phosphate + 2 H(+) [RHEA:26426]
  L-glutamine + H2O = L-glutamate + NH4(+) [RHEA:15889]
  UTP + NH4(+) + ATP = CTP + ADP + phosphate + 2 H(+) [RHEA:16597]
  Regulation: Allosterically activated by GTP, when glutamine is the substrate; GTP has no effect on the reaction when ammonia is the substrate. The allosteric effector GTP functions by stabilizing the protein conformation that binds the tetrahedral intermediate(s) formed during glutamine hydrolysis. Inhibited by the product CTP, via allosteric rather than competitive inhibition.
  Evidence for the pathway: by sequence model
